MFS transporter, niacin uptake porter
KEGG ortholog K28762
Symbol: niaP

Genes in model organisms:
  Bacillus subtilis subsp. subtilis 168: yceI
